One subsystem of iECBD_1354, a genome-scale metabolic model of Escherichia coli 'BL21-Gold(DE3)pLysS AG': 3 reactions and 5 genes.

reaction | equation | compartment | EC | gene rule | PMID
D Galactosamine 6 phosphate isomerase | N Acetyl D galactosamine 6 phosphate + H2O => D Galactosamine 6 phosphate + Ammonium | cytosol | - | ECBD_0599 | -
N Acetyl D Galactosamine 6 phosphate isomerase | D Galactosamine 6 phosphate + H2O => Ammonium + D-Tagatose 6-phosphate | cytosol | 5.3.1.- | ECBD_0599 | -
D Galactosamine transport via PEPPyr  periplasm | D Galactosamine [periplasm] + Phosphoenolpyruvate [cytosol] => D Galactosamine 6 phosphate [cytosol] + Pyruvate [cytosol] | several | - | ECBD_0606 and ECBD_0602 and ECBD_0601 and ECBD_0600 | -

Subsystem: Alternate Carbon source